Relations of Homo sapiens KYNUP1 in Comparative Toxicogenomics Database, through Pathway Commons

KYNUP1 is affected by acrylamide [PMID 32763439].